Text mining of the figure suggests these Homo sapiens genes: BCL2L11, ITPR3, CTSL, DDB2, SESN2, THBS1, SESN3, CTSC, TUBA4A, CTSS, BIRC3, CDK6, ITPR1, SIAH1, GADD45A, TNFRSF10A, NGF, GADD45B, CTSO, FOS, IGF1, DDIT3, CDKN2A, PIK3CD, SESN1, BCL2A1, PIK3R1, TNFSF10, IKBKB, CTSH, RRM2, CDK1, GTSE1, BIRC5, BCL2, LMNB1, CCND2, MAPK10, TNF, CCNB2, CFLAR

Caption: Apoptosis and p53 signaling pathway in all analyzed groups. Changes in the expression profile of genes involved in the pathway are marked in green for statistically significant upregulation and red for statistically significant downregulation. The beige color indicates the enriched term. The size of the bubble corresponds to the number of genes involved in a particular GO term
Paper: Apoptosis Related Human Wharton’s Jelly-Derived Stem Cells Differentiation into Osteoblasts, Chondrocytes, Adipocytes and Neural-like Cells—Complete Transcriptomic Assays. Katarzyna Stefańska, et al. Int J Mol Sci. 2023 Jun;24(12). PMC10297881, F13
Pathway figure: Apoptosis and p53 signaling pathway in all analyzed groups
